Reaction: NADH + acetyl-CoA + FADH2 + C14:2 fatty acyl-coa, derived from C18:2 = FAD + C16:2 fatty acyl-coa, derived from C18:2 + CoA + NAD(+) + H2O
Not balanced or not checked.

The same reaction in each source database:
- BiGG: Acetyl-CoA + Flavin adenine dinucleotide reduced + H+ + Nicotinamide adenine dinucleotide - reduced + C14:2 fatty acyl-coa, derived from C18:2 = Coenzyme A + Flavin adenine dinucleotide oxidized + H2O H2O + Nicotinamide adenine dinucleotide + C16:2 fatty acyl-coa, derived from C18:2

Names: Beta oxidation of fatty acid

Source identifiers: BiGG FAOXC162_7E_10Em
MetaNetX MNXR99304
